MNXR167825: reaction in the MetaNetX namespace

Reaction: N-[omega-(9R)-hydroperoxy-(10E,12Z)-octadecadienoyloxy]acyl-beta-D-glucosyl-(1<->1)-octadecasphing-4E-enine = a N-[omega-(9R,10R)-epoxy-(13R)-hydroxy-(11E)-octadecenoyloxy]acyl-beta-D-glucosyl-(1<->1)-sphing-4E-enine
Not balanced or not checked.
Compounds:
- N-[omega-(9R)-hydroperoxy-(10E,12Z)-octadecadienoyloxy]acyl-beta-D-glucosyl-(1<->1)-octadecasphing-4E-enine (MNXM162685; chebi:134624), C43H77NO12*, charge 0, SMILES CCCCC/C=C\C=C\[C@@H](CCCCCCCC(=O)O[*]C(=O)N[C@@H](CO[C@@H]1O[C@H](CO)[C@@H](O)[C@H](O)[C@H]1O)[C@H](O)/C=C/CCCCCCCCCCCCC)OO
- a N-[omega-(9R,10R)-epoxy-(13R)-hydroxy-(11E)-octadecenoyloxy]acyl-beta-D-glucosyl-(1<->1)-sphing-4E-enine (MNXM163462; chebi:134626), C43H77NO12*, charge 0, SMILES CCCCCCCCCCCCC/C=C/[C@@H](O)[C@H](CO[C@@H]1O[C@H](CO)[C@@H](O)[C@H](O)[C@H]1O)NC(=O)[*]OC(=O)CCCCCCC[C@H]1O[C@@H]1/C=C/[C@H](O)CCCCC

The same reaction in each source database:
- Rhea 40503: N-[omega-(9R)-hydroperoxy-(10E,12Z)-octadecadienoyloxy]acyl-beta-D-glucosyl-(1<->1)-octadecasphing-4E-enine = a N-[omega-(9R,10R)-epoxy-(13R)-hydroxy-(11E)-octadecenoyloxy]acyl-beta-D-glucosyl-(1<->1)-sphing-4E-enine
